Curated chemical-gene interactions, Comparative Toxicogenomics Database
Organism: Rattus norvegicus

Interactions in context:
- the compound inhibits the reaction [TAC1 protein modified form results in increased expression of ACTA2 protein] (PMID 28647476)
- the compound inhibits the reaction [TAC1 protein modified form results in increased phosphorylation of SMAD3 protein] (PMID 28647476)
- the compound inhibits the reaction [TAC1 protein modified form results in increased expression of TGFB1 protein] (PMID 28647476)

Effects on cell and tissue processes:
- the compound inhibits the reaction [TAC1 protein modified form results in increased lipid droplet disassembly], in Hepatic Stellate Cells, Cell Line (PMID 28647476)
- the compound inhibits the reaction [TAC1 protein modified form results in decreased positive regulation of apoptotic process], in Hepatic Stellate Cells, Cell Line (PMID 28647476)
- the compound inhibits the reaction [TAC1 protein modified form results in increased positive regulation of hepatic stellate cell activation], in Hepatic Stellate Cells, Cell Line (PMID 28647476)
- the compound inhibits the reaction [TAC1 protein modified form results in increased positive regulation of hepatic stellate cell proliferation], in Hepatic Stellate Cells, Cell Line (PMID 28647476)

Compound: Neurokinin-1 Receptor Antagonists (MeSH D064729)
